MNXR175028: xenobiotic-transporting ATPase

Reaction: H(+) [side 1] + ADP [side 1] + dehydrorabelomycin [side 2] + phosphate [side 1] = ATP [side 1] + dehydrorabelomycin [side 1] + H2O [side 1]
Mass and charge balanced. Transport between compartments.
EC numbers: 3.6.3.44 (Transferred entry: 7.6.2.2)

The same reaction in each source database:
- ModelSEED rxn18725 (xenobiotic-transporting ATPase; 3.6.3.44-RXN.ce.metaexp.CPD-12952_CPD-12952; ATP phosphohydrolase (steroid-exporting); ATP phosphohydrolase (xenobiotic-exporting); MDR protein; P-glycoprotein; PDR protein; multidrug-resistance protein; pleiotropic-drug-resistance protein; steroid-transporting ATPase): H2O [inside] + ATP [inside] + Dehydrorabelomycin [inside] = ADP [inside] + Phosphate [inside] + H+ [inside] + Dehydrorabelomycin [outside]
